viridicatumtoxin biosynthesis

9 reactions in ModelSEED biochemistry, ordered through shared intermediates.

1. GPPSYN-RXN (rxn01213): Isopentenyldiphosphate + DMAPP => PPi + Geranyldiphosphate. EC 2.5.1.1
2. unnamed reaction (rxn43171): Geranyldiphosphate + 5-hydroxyanthrotainin => PPi + previridicatumtoxin
3. unnamed reaction (rxn46541): NADPH + O2 + H+ + previridicatumtoxin => 2 H2O + NADP + viridicatumtoxin
4. unnamed reaction (rxn46778): ATP + CoA + 3-amino-3-oxopropanoate <=> PPi + AMP + Malonamoyl-CoA. dG'0 -2.8 +/- 0.4 kcal/mol (eQuilibrator)
5. unnamed reaction (rxn42032): 7 H+ + 8 Malonyl-CoA + Malonamoyl-CoA + ACP <=> 2 H2O + 9 CoA + 8 CO2 + CPD-17877
6. unnamed reaction (rxn44403): CPD-17877 <=> ACP + 12a-deshydroxy-desmethylanthrotainin
7. unnamed reaction (rxn47953): NADPH + O2 + H+ + 12a-deshydroxy-desmethylanthrotainin => H2O + NADP + desmethylanthrotainin
8. desmethyl-anthrotainine 5-hydroxylase (rxn46789): NADPH + O2 + H+ + desmethylanthrotainin => H2O + NADP + 5-hydroxy-desmethylanthrotainin
9. unnamed reaction (rxn45515): S-Adenosyl-L-methionine + 5-hydroxy-desmethylanthrotainin <=> S-Adenosyl-homocysteine + H+ + 5-hydroxyanthrotainin

Classes: Polyketide Biosynthesis; Antibiotic Biosynthesis; Secondary Metabolite Biosynthesis

Contains: geranyl diphosphate biosynthesis